Pathways of tryptophan metabolism
The Actinomycin Biosynthetic Gene Cluster of Streptomyces chrysomallus: a Genetic Hall of Mirrors for Synthesis of a Molecule with Mirror Symmetry  . Ullrich Keller, et al. J Bacteriol. 2010 May;192(10):2583-2595. PMC2863554, FIG. 3

Pathways of tryptophan metabolism. The catabolic pathway leading from tryptophan to anthranilic acid, found in a number of bacteria, is inducible by tryptophan (). The pathway leading from kynurenine to 3-HA is constitutive and found in all eukaryotes, including S. cerevisiae () and mammals (). In the eukaryotic cell, 3-HA serves as a precursor of NAD+ or can be metabolized further. In actinomycin synthesis, 3-HA is converted to 4-MHA. NAD+, nicotine adenine dinucleotide.
